# C8x-C8y:*-O1a:C8x+C8y-C8x+C8y; N1b-N1a:O1b-*:C8y-C8y; O1b-O1a:N1b+*-*+C8y:*-*
KEGG reaction class RC01754 (atom-type changes at the reaction centre, the different atoms and the matched atoms)

Substrate-product pairs
- 3-Hydroxyaminophenol / Aminohydroquinone
- 3-Hydroxyanthranilate / o-Hydroxylaminobenzoate
- 2-Aminophenol / Hydroxylaminobenzene

Reactions
- 3-Hydroxyaminophenol <=> Aminohydroquinone (R06988)
- o-Hydroxylaminobenzoate <=> 3-Hydroxyanthranilate (R07730)
- 2-Aminophenol <=> Hydroxylaminobenzene (R05383)

Pathways
- Aminobenzoate degradation (rn00627)
- Microbial metabolism in diverse environments (rn01120)

Orthologs
- (hydroxyamino)benzene mutase [EC:5.4.4.1] (K01865)
- 2-hydroxylaminobenzoate mutase [EC:5.4.99.-] (K15056)
- 3-(hydroxyamino)phenol mutase [EC:5.4.4.3] (K20712)
